Left side:
- (9S,13S,15Z)-12-oxophyto-10,15-dienoate [(15Z)-12-oxophyto-10,15-dienoate]: CHEBI:57411; formula C18H27O3, charge -1; SMILES CC/C=C\C[C@@H]1C(=O)C=C[C@@H]1CCCCCCCC(=O)[O-]
- ATP [ATP(4−)]: CHEBI:30616; formula C10H12N5O13P3, charge -4; SMILES Nc1ncnc2c1ncn2[C@@H]1O[C@H](COP(=O)([O-])OP(=O)([O-])OP(=O)([O-])[O-])[C@@H](O)[C@H]1O
- CoA [coenzyme A(4−)]: CHEBI:57287; formula C21H32N7O16P3S, charge -4; SMILES CC(C)(COP(=O)([O-])OP(=O)([O-])OC[C@H]1O[C@@H](n2cnc3c(N)ncnc32)[C@H](O)[C@@H]1OP(=O)([O-])[O-])[C@@H](O)C(=O)NCCC(=O)NCCS
Right side:
- (10Z,15Z)-12-oxophytodienoyl-CoA [(15Z)-12-oxophyto-10,15-dienoyl-CoA(4−)]: CHEBI:138398; formula C39H58N7O18P3S, charge -4; SMILES CC/C=C\C[C@@H]1C(=O)C=C[C@@H]1CCCCCCCC(=O)SCCNC(=O)CCNC(=O)[C@H](O)C(C)(C)COP(=O)([O-])OP(=O)([O-])OC[C@H]1O[C@@H](n2cnc3c(N)ncnc32)[C@H](O)[C@@H]1OP(=O)([O-])[O-]
- AMP [adenosine 5'-monophosphate(2−)]: CHEBI:456215; formula C10H12N5O7P, charge -2; SMILES Nc1ncnc2c1ncn2[C@@H]1O[C@H](COP(=O)([O-])[O-])[C@@H](O)[C@H]1O
- diphosphate [diphosphate(3−)]: CHEBI:33019; formula HO7P2, charge -3; SMILES O=P([O-])([O-])OP(=O)([O-])O
Reaction SMILES (left to right): CC/C=C\C[C@@H]1C(=O)C=C[C@@H]1CCCCCCCC(=O)[O-].NC1=NC=NC2=C1N=CN2[C@@H]1O[C@H](COP(=O)([O-])OP(=O)([O-])OP(=O)([O-])[O-])[C@@H](O)[C@H]1O.CC(C)(COP(=O)([O-])OP(=O)([O-])OC[C@H]1O[C@@H](N2C=NC3=C2N=CN=C3N)[C@H](O)[C@@H]1OP(=O)([O-])[O-])[C@@H](O)C(=O)NCCC(=O)NCCS>>CC/C=C\C[C@@H]1C(=O)C=C[C@@H]1CCCCCCCC(=O)SCCNC(=O)CCNC(=O)[C@H](O)C(C)(C)COP(=O)([O-])OP(=O)([O-])OC[C@H]1O[C@@H](N2C=NC3=C2N=CN=C3N)[C@H](O)[C@@H]1OP(=O)([O-])[O-].NC1=NC=NC2=C1N=CN2[C@@H]1O[C@H](COP(=O)([O-])[O-])[C@@H](O)[C@H]1O.O=P([O-])([O-])OP(=O)([O-])O
Status: approved, chemically balanced.

Enzymes curated in Swiss-Prot (2 proteins, 1 organisms):
- Arabidopsis thaliana (Mouse-ear cress): 4CLL5, Peroxisomal OPC-8:0-CoA ligase 1 (Q84P21; physiological direction left-to-right; experimental; PMID:16963437, PMID:18267944); 4CLL9, 4-coumarate--CoA ligase-like 9 (Q84P23; physiological direction left-to-right; experimental; PMID:18267944)

Literature: PMID:18267944, PMID:16963437

These participants make up RHEA:54896: (9S,13S,15Z)-12-oxophyto-10,15-dienoate + ATP + CoA = (10Z,15Z)-12-oxophytodienoyl-CoA + AMP + diphosphate
Specific form of: a carboxylate + ATP + CoA = an acyl-CoA + AMP + diphosphate (RHEA:24336)
